heme b biosynthesis II (oxygen-independent)

Organisms with evidence: Anabaena variabilis, Aquifex aeolicus, Bacillus subtilis, Bradyrhizobium japonicum, Cupriavidus necator, Escherichia coli K-12 substr. MG1655, Halorhodospira halophila, Helicobacter pylori, Lactococcus lactis, Mycobacterium tuberculosis, Nitrosococcus oceani, Nitrosospira multiformis, Penicillium janthinellum, Pseudomonas aeruginosa, Salmonella enterica enterica serovar Typhi, Streptococcus sanguinis, Synechocystis sp. PCC 6803, Tetrahymena thermophila
Source: MetaCyc

Reaction steps:
1. uroporphyrinogen-III + 4 H+ => coproporphyrinogen III + 4 CO2 (EC 4.1.1.37; UROGENDECARBOX-RXN)
   enzyme: uroporphyrinogen decarboxylase [Escherichia coli], encoded by hemE (b3997); located in cytosol
   enzyme: uroporphyrinogen decarboxylase [Homo sapiens], encoded by UROD (P06132)
   enzyme: uroporphyrinogen decarboxylase, gene not recorded; inhibited by N-ethylmaleimide, coproporphyrin I, uroporphyrin III, Cu2+, uroporphyrin I, Hg2+, porphobilinogen, phenylglyoxal, coproporphyrin III, iodoacetamide, haematoporphyrin IX
   enzyme: uroporphyrinogen decarboxylase [Nicotiana tabacum], encoded by UROD (Q42967); located in chloroplast stroma
   enzyme: uroporphyrinogen-III decarboxylase [Mus musculus], encoded by Urod (P70697)
   enzyme: uroporphyrinogen III decarboxylase [Bacillus subtilis], encoded by hemE (BSU10120); located in cytosol
   enzyme: uroporphyrinogen decarboxylase [Cereibacter sphaeroides], encoded by hemE
2. 2 S-adenosyl-L-methionine + coproporphyrinogen III => protoporphyrinogen IX + 2 CO2 + 2 L-methionine + 2 5'-deoxyadenosine (EC 1.3.98.3; HEMN-RXN)
   enzyme: coproporphyrinogen dehydrogenase [Cereibacter sphaeroides], encoded by hemN (RHOS4_19250); cofactors: a [4Fe-4S] iron-sulfur cluster
   enzyme: coproporphyrinogen III dehydrogenase [Escherichia coli], encoded by hemN (b3867); cofactors: a [4Fe-4S] iron-sulfur cluster; located in cytosol
3. 3 menaquinone [out] + protoporphyrinogen IX => 3 menaquinol [out] + protoporphyrin IX (EC 1.3.5.3; RXN0-6259)
   enzyme: protoporphyrinogen dehydrogenase [Escherichia coli], encoded by hemG (b3850); cofactors: FMN; located in cytosol, membrane
4. protoporphyrin IX + Fe2+ <=> protoheme + 2 H+ (EC 4.98.1.1; PROTOHEMEFERROCHELAT-RXN)
   enzyme: deferrochelatase [Escherichia coli], encoded by yfeX (b2431); located in cytosol
   enzyme: ferrochelatase [Escherichia coli], encoded by hemH (b0475); located in cytosol
   enzyme: deferrochelatase [Escherichia coli], encoded by efeB (b1019); located in periplasm (sensu Gram-negative Bacteria), cytosol
   enzyme: ferrochelatase [Homo sapiens], encoded by FECH (P22830); located in mitochondrion
   enzyme: ferrochelatase [Cereibacter sphaeroides], encoded by hemH; located in membrane
   enzyme: ferrochelatase [Synechocystis sp. PCC 6803], encoded by hemH

Genes (9): hemE, UROD, Urod, hemN, hemG, yfeX, hemH, efeB, FECH

Identifier: HEMESYN2-PWY
Pathway class: Heme b Biosynthesis
Part of: superpathway of heme b biosynthesis from uroporphyrinogen-III
Linked pathways: uroporphyrinogen-III -> tetrapyrrole biosynthesis I (from glutamate); heme b -> protoheme + (2E,6E)-farnesyl diphosphate + H2O => ferroheme o + diphosphate; uroporphyrinogen-III -> tetrapyrrole biosynthesis I (from glutamate)
Expected taxonomic range: Fungi; Alveolata; Bacteria
Key reactions: coproporphyrinogen III dehydrogenase
References: PMID 170266, 13680202, 16093570, 12177321, 7768836

Summary:
Heme (protoheme, heme b) is an iron-containing prosthetic group found in many essential proteins including cytochromes and heme-containing globins. It is a porphyrin member of the cyclic tetrapyrroles. It is biosynthesized as protoheme, but different derivatives of protoheme can be formed that differ in modifications to the porphyrin ring, including how it is bound to the protein, such as heme o, heme a, heme c, and heme d.

The main difference between this protoheme biosynthetic pathway and the one shown at heme biosynthesis I (aerobic) is the presence of the enzyme coproporphyrinogen III dehydrogenase (EC 1.3.99.22), which catalyzes the transition from coproporphyrinogen III to protoporphyrinogen IX without the need for molecular oxygen. In addition, the enzyme protoporphyrinogen oxidase, which under aerobic conditions catalyzes the oxidation of protoporphyrinogen IX to protoporphyrin IX using molecular oxygen (EC 1.3.3.4), catalyzes this transition under anaerobic conditions using a quinone instead of molecular oxygen (EC 1.3.5.3).

Coproporphyrinogen III dehydrogenase (EC 1.3.99.22) is found in many bacteria, but does not appear to be present in archaea or eukarya (the only reference for its presence in a eukaryote is in the organism Tetrahymena thermophila, but this finding is based on sequence analysis alone, and has not been verified biochemically).

Important branch points within this pathway lead to biosynthesis of other important compounds such as vitamin B12 (cobalamin) (see adenosylcobalamin biosynthesis II (aerobic)), oxidized coenzyme F430 (see factor 430 biosynthesis), siroheme (see siroheme biosynthesis), heme D biosynthesis, and bacteriochlorophyll (see chlorophyllide a biosynthesis I (aerobic, light-dependent)).

This topic has been reviewed in [PMID 13680202, 12177321, 16093570].
